Pathway figure: Conserved Herpesvirus Kinases Target the DNA Damage Response Pathway and TIP60 Histone Acetyltransferase to Promote Virus Replication
Paper: Conserved Herpesvirus Kinases Target the DNA Damage Response Pathway and TIP60 Histone Acetyltransferase to Promote Virus Replication. Renfeng Li, et al. Cell Host Microbe. ;10(4):390-400. PMC3253558, F1
Candidate Homo sapiens genes, from OCR of the figure and alias matching: CHGB, UTP18, BFAR, PCNP, MNAT1, MLX, BMX, XPA, RPS6KA2, TIPIN, CRY1, ZNF397, AURKC, FGR, ZW10, NUP107, SNCA, MPP1, PRKACB, POGK, PPARD, ZSCAN2, TSPAN2, PPP2CA, PEX2, CLK3, ZNF35, PJA2, CSRP3, NSUN4, STK33
Candidate Mus musculus genes, from OCR of the figure and alias matching: Chgb, Utp18, Bfar, Mv, Pcnp, Mnat1, Mlx, Bmx, Xpa, Rps6ka2, Tipin, Cry1, Aurkc, Fgr, Zw10, Nup107, Snca, Mpp1, Prkacb, Pogk, Ppard, Zscan2, Tspan2, Ppp2ca, Pex2, Clk3, Pja2, Csrp3, Nsun4, Stk33

Caption: (A) Autoradiograph showing representative sections of typical protein array phosphorylation assays performed using the four viral kinases. All substrates are printed in duplicate. The rectangle highlights a common substrate, Pumilio2.(B) Venn diagram illustrating the overlap in substrate specificity of the herpesvirus protein kinases. Of 643 total substrates, the highlighted 110 host proteins were phosphorylated by at least three kinases. See also (C) Interaction network for the 110 shared host proteins. Proteins are color-coded by their functional classes. An asterisk indicates the enriched functional class of 19 proteins involved in the DDR. Proteins in the inner oval (light yellow) are nuclear proteins while the proteins in the outer ring are in other cellular compartments. Edges between the proteins represent known or predicted connections, such as protein-protein interactions, catalytic reactions, and enzyme-substrate relationships, obtained from the database STRING (http://string-db.org/). Note that ATM was not present on the human protein array. See also .
